2-Heptyl-3-hydroxy-quinolone (cpd08646) in ModelSEED biochemistry

formula C16H22NO2, charge 1, mass 259.0; SMILES CCCCCCCC1=C(O)C(=O)c2ccccc2[NH2+]1; InChIKey CEIUIHOQDSVZJQ-UHFFFAOYSA-O

Synonyms: 2-Heptyl-3-hydroxy-4(1H)-quinolone; 2-Heptyl-3-hydroxy-4-quinolone; 2-heptyl-3-hydroxy-4(1H)-quinolone; 2-heptyl-3-hydroxyquinolin-4(1H)-one; Pseudomonas quinolone signal; PQS

KEGG C11848; MetaCyc CPD-12838; ChEBI 29472

Formed in:
- NADH + O2 + 2 H+ + 2-heptyl-4(1H)-quinolone => H2O + NAD + 2-Heptyl-3-hydroxy-quinolone (rxn22189, EC 1.14.13.182)
Consumed in:
- O2 + 2-Heptyl-3-hydroxy-quinolone => H+ + CO + N-octanoylanthranilate (rxn54857)